MNXR114319: L-histidine,L-cysteine:oxygen [S-(L-histidin-5-yl)-L-cysteine S-oxide-forming]

Reaction: L-alanin-3-yl L-histidin-5-yl sulfoxide + H2O = L-histidine + O2 + L-cysteine
Mass and charge balanced.
Compounds:
- L-alanin-3-yl L-histidin-5-yl sulfoxide (MNXM1100963; chebi:82728), C9H14N4O5S, charge 0, SMILES [NH3+][C@@H](CC1=C(S(=O)C[C@H]([NH3+])C(=O)[O-])NC=N1)C(=O)[O-]
- H2O (WATER; mnx:WATER), H2O, charge 0, SMILES [H]O[H]
- L-histidine (MNXM1107769; chebi:57595), C6H9N3O2, charge 0, SMILES [NH3+][C@@H](CC1=CNC=N1)C(=O)[O-]
- O2 (MNXM735438; chebi:15379), O2, charge 0, SMILES O=O
- L-cysteine (MNXM738068; chebi:35235), C3H7NO2S, charge 0, SMILES [NH3+][C@@H](CS)C(=O)[O-]
EC numbers: 1.14.99.52 (L-cysteinyl-L-histidinylsulfoxide synthase)

The same reaction in each source database:
- KEGG R11015 (L-histidine,L-cysteine:oxygen [S-(L-histidin-5-yl)-L-cysteine S-oxide-forming]): L-Histidine + L-Cysteine + Oxygen <=> S-(L-Histidin-5-yl)-L-cysteine S-oxide + H2O
- MetaCyc RXN-15802: L-histidine + L-cysteine + dioxygen => L-alanin-3-yl L-histidin-5-yl S-oxide + H2O
- Rhea 42676: L-histidine + L-cysteine + O2 = L-alanin-3-yl L-histidin-5-yl sulfoxide + H2O
- ModelSEED rxn41611: O2 + L-Cysteine + L-Histidine = H2O + L-alanin-3-yl L-histidin-5-yl S-oxide
